Curated chemical-gene interactions, Comparative Toxicogenomics Database
Organism: Homo sapiens

Interactions in context:
- CYP3A4 protein results in decreased susceptibility to the compound (PMID 34627953)
- CYP3A4 protein results in increased metabolism of the compound (PMID 34627953)
- CYP3A5 protein results in increased metabolism of the compound (PMID 34627953)

Effects on cell and tissue processes:
- the compound results in decreased cellular metabolic process, in Liver, Cell Line (PMID 34627953)
- CYP3A4 protein inhibits the reaction [[the compound affects lipid catabolic process] which results in increased abundance of Malondialdehyde], in Brain (PMID 34627953)
- CYP3A4 protein inhibits the reaction [[the compound affects lipid catabolic process] which results in increased abundance of Malondialdehyde], in Liver (PMID 34627953)
- [CYP3A4 protein results in decreased xenobiotic transport] which results in decreased transport of the compound, in Liver (PMID 34627953)
- [CYP3A4 protein results in decreased xenobiotic transport] which results in decreased transport of the compound, in Brain (PMID 34627953)
- [[CYP3A4 protein results in decreased xenobiotic transport] which results in decreased transport of the compound] which results in decreased susceptibility to the compound, in Liver (PMID 34627953)
- [[CYP3A4 protein results in decreased xenobiotic transport] which results in decreased transport of the compound] which results in decreased susceptibility to the compound, in Brain (PMID 34627953)

Compound: gelsemine (MeSH C063230)
